NLRP3 inflammasome overview
The Mechanism of NLRP3 Inflammasome Activation and Its Roles in Chronic Rhinosinusitis. Dong‐Lin Li, et al. World J Otorhinolaryngol Head Neck Surg. 2026 Jun;12(3). PMC13205777, F1

NLRP3 inflammasome overview. (A) The NLRP3 protein consists of three main domains, the pyrin domain, also known as the PYD domain, the NACHT domain and the LRR domain. The polybasic linker is located between the PYD domain and the NACHT domain. (B) The priming step of the NLRP3 activation. When TLR4 is activated, the downstream NF‐κB pathway, phosphorylated IRF3 and STING‐IRF3 pathway are activated, which together contribute to NLRP3 transcription. (C) Recent studies in posttranslational modification of the NLRP3 protein. Acetylation in the PYD domain and ubiquitination in the NACHT domain both facilitate NLRP3 activation. Phosphorylation in the NACHT domain leads to opposite outcomes. PKD phosphorylates S295 in the NACHT domain could facilitate NLRP3 activation while PKA phosphorylates S295 in NACHT domain inhibits NLRP3 activation. (D) Structure of NLRP3 cage. NLRP3 protein can form six‐, seven‐, and eight‐fold NLRP3 cage. The diagram shows the top view of a sixfold NLRP3 cage. The NLRP3 cage prevents the PYD domains from nucleating ASC, thus preventing the formation of the NLRP3 inflammasome. (E) The diagram shows the top view of a 10‐fold NLRP3 disc. Centrosome‐localized NEK7 probably interacts with NLRP3 cages at dTGN to open the double‐ring NLRP3 cages, enabling the NLRP3 disc formation in the MTOC. ASC, apoptosis‐associated speck‐like protein containing a CARD; dTGN, dispersed trans‐Golgi network; IRF3, IFN‐Regulatory Factor 3; MTOC, microtubule organizing center; NEK7, NIMA‐related kinase 7; NLRP3, NLR family pyrin domain containing 3; PKA, protein kinase A; PKD, protein kinase D; STING, stimulator of interferon genes; TLR4, Toll‐like receptor 4

Text mining of the figure suggests these Homo sapiens genes: KAT5, NLRP3, TLR4, IRF3, NEK7
